CELF1 (CUGBP, Elav-like family member 1)
Signalling relations curated in SPIKE. Organism: Homo sapiens.

- Interacts with: PPBP (IP) [PMID 16169070]; MBNL1 (IP) [PMID 16946708]; FUBP1 (IP) [PMID 16169070]; HNRNPH1 (IP) [PMID 16946708]; TOM1L1 (IP) [PMID 16169070]; RBM24 (IP) [PMID 16713569]